MNXR162632: Peroxisomal Thiolase 2

Reaction: 7 chenodeoxycholoyl-CoA + 8 propanoyl-CoA = 7 (24E)-3alpha,7alpha-dihydroxy-5beta-cholest-24-en-26-oyl-CoA + 3 CO2 + 8 CoA + 2 H2O
Mass and charge balanced.
Compounds:
- chenodeoxycholoyl-CoA (MNXM1103837; chebi:62989), C45H70N7O19P3S, charge -4, SMILES C[C@H](CCC(=O)SCCNC(=O)CCNC(=O)[C@H](O)C(C)(C)COP(=O)([O-])OP(=O)([O-])OC[C@H]1O[C@@H](N2C=NC3=C2N=CN=C3N)[C@H](O)[C@@H]1OP(=O)([O-])[O-])[C@H]1CC[C@H]2[C@@H]3[C@H](O)C[C@@H]4C[C@H](O)CC[C@]4(C)[C@H]3CC[C@]12C
- propanoyl-CoA (MNXM1364266; chebi:57392), C24H36N7O17P3S, charge -4, SMILES CCC(=O)SCCNC(=O)CCNC(=O)[C@H](O)C(C)(C)COP(=O)([O-])OP(=O)([O-])OC[C@H]1O[C@@H](N2C=NC3=C2N=CN=C3N)[C@H](O)[C@@H]1OP(=O)([O-])[O-]
- (24E)-3alpha,7alpha-dihydroxy-5beta-cholest-24-en-26-oyl-CoA (MNXM1104117; chebi:87700), C48H74N7O19P3S, charge -4, SMILES C/C(=C\CC[C@@H](C)[C@H]1CC[C@H]2[C@@H]3[C@H](O)C[C@@H]4C[C@H](O)CC[C@]4(C)[C@H]3CC[C@]12C)C(=O)SCCNC(=O)CCNC(=O)[C@H](O)C(C)(C)COP(=O)([O-])OP(=O)([O-])OC[C@H]1O[C@@H](N2C=NC3=C2N=CN=C3N)[C@H](O)[C@@H]1OP(=O)([O-])[O-]
- CO2 (MNXM13; chebi:16526), CO2, charge 0, SMILES O=C=O
- CoA (MNXM727276; chebi:57287), C21H32N7O16P3S, charge -4, SMILES CC(C)(COP(=O)([O-])OP(=O)([O-])OC[C@H]1O[C@@H](N2C=NC3=C2N=CN=C3N)[C@H](O)[C@@H]1OP(=O)([O-])[O-])[C@@H](O)C(=O)NCCC(=O)NCCS
- H2O (WATER; mnx:WATER), H2O, charge 0, SMILES [H]O[H]

The same reaction in each source database:
- BiGG SCP2x_1 (Peroxisomal Thiolase 2): 7 Chenodeoxyglycocholoyl-CoA + 8 Propanoyl-CoA = 3 CO2 CO2 + 8 Coenzyme A + 2 H2O H2O + 7 3alpha,7alpha-Dihydroxy-5beta-cholest-24-enoyl-CoA
- VMH SCP2x: 8 Coenzyme A + 7 3alpha,7alpha-Dihydroxy-5beta-cholest-24-enoyl-CoA + 2 Water + 3 Carbon dioxide => 7 Chenodeoxyglycocholoyl-CoA + 8 Propanoyl-CoA
